EC 4.2.1.152: hydroperoxy icosatetraenoate dehydratase

Reaction catalysed:
- a hydroperoxyeicosatetraenoate = an oxoeicosatetraenoate + H2O
Other names: epidermal lipoxygenase-3
Comments:
- The mammalian enzymes accept a range of hydroperoxy icosatetraenoates (HPETE).
- The human enzyme has highest activity with (12R)-HPETE, followed by (12S)-HPETE and (15R)-HPETE with much lower efficiency.
- The murine enzyme has highest activity with (8R)-HPETE followed by (8S)-HPETE. All HPETE isoforms are converted to the corresponding oxoicosatetraenoate forms (KETE).
- The enzymes also catalyze the reaction of EC 5.4.4.7.
Class: Lyases (EC 4.-.-.-) > Carbon-oxygen lyases (EC 4.2.-.-) > Hydro-lyases (EC 4.2.1.-)
Rhea reactions: (8S)-hydroperoxy-(5Z,9E,11Z,14Z)-eicosatetraenoate = 8-oxo-(5Z,9E,11Z,14Z)-eicosatetraenoate + H2O (RHEA:37927); (8R)-hydroperoxy-(5Z,9E,11Z,14Z)-eicosatetraenoate = 8-oxo-(5Z,9E,11Z,14Z)-eicosatetraenoate + H2O (RHEA:37935); (12R)-hydroperoxy-(5Z,8Z,10E,14Z)-eicosatetraenoate = 12-oxo-(5Z,8Z,10E,14Z)-eicosatetraenoate + H2O (RHEA:37943); (12S)-hydroperoxy-(5Z,8Z,10E,14Z)-eicosatetraenoate = 12-oxo-(5Z,8Z,10E,14Z)-eicosatetraenoate + H2O (RHEA:37947); (15S)-hydroperoxy-(5Z,8Z,11Z,13E)-eicosatetraenoate = 15-oxo-(5Z,8Z,11Z,13E)-eicosatetraenoate + H2O (RHEA:48636); a hydroperoxyeicosatetraenoate = an oxoeicosatetraenoate + H2O (RHEA:55556)
Cofactors recorded on its proteins: heme (41), Fe cation (3)
Pathways recorded on its proteins:
- Cofactor metabolism; retinol metabolism (28)
- Lipid metabolism; arachidonate metabolism (16)
- Steroid hormone biosynthesis (15)
- Lipid metabolism; fatty acid metabolism (15)
- Steroid metabolism; cholesterol metabolism (13)
- Lipid metabolism; hydroperoxy eicosatetraenoic acid biosynthesis (3)
- Lipid metabolism; sphingolipid metabolism (3)

Swiss-Prot proteins (44 in 18 organisms):
- Balaenoptera acutorostrata (Common minke whale) (Balaena rostrata): CYP1A1 (Q3LFU0), CYP1A2 (Q3LFT9)
- Bos taurus (Bovine): PTGIS (Q29626), TBXAS1 (Q2KIG5)
- Callithrix jacchus (White-tufted-ear marmoset) (Simia Jacchus): CYP1A2 (O77810)
- Canis lupus familiaris (Dog) (Canis familiaris): CYP1A1 (P56590), CYP1A2 (P56592)
- Cavia porcellus (Guinea pig): CYP1A1 (Q06367), CYP1A2 (Q64391)
- Danio rerio (Zebrafish) (Brachydanio rerio): ptgis (F1RE08)
- Felis catus (Cat) (Felis silvestris catus): CYP1A1 (Q5KQT7), CYP1A2 (Q5KQT6)
- Homo sapiens (Human): CYP1A1 (P04798), CYP1A2 (P05177), CYP1B1 (Q16678), CYP2S1 (Q96SQ9), ALOXE3 (Q9BYJ1), PTGIS (Q16647), TBXAS1 (P24557)
- Macaca fascicularis (Crab-eating macaque) (Cynomolgus monkey): CYP1A1 (P33616), CYP1A2 (O77809), TBXAS1 (Q2PG45)
- Macaca fuscata fuscata (Japanese macaque): CYP1A2 (Q4H4C3)
- Macaca mulatta (Rhesus macaque): CYP1A1 (Q6GUR1)
- Mesocricetus auratus (Golden hamster): CYP1A1 (Q00557), CYP1A2 (P24453)
- Mus musculus (Mouse): Cyp1a1 (P00184), Cyp1a2 (P00186), Cyp1b1 (Q64429), Cyp2s1 (Q9DBX6), Aloxe3 (Q9WV07), Ptgis (O35074), Tbxas1 (P36423)
- Oryctolagus cuniculus (Rabbit): CYP1A1 (P05176), CYP1A2 (P00187)
- Ovis aries (Sheep): CYP1A1 (P56591)
- Pongo abelii (Sumatran orangutan) (Pongo pygmaeus abelii): CYP1A2 (Q5RBQ1)
- Rattus norvegicus (Rat): Cyp1a1 (P00185), Cyp1a2 (P04799), Cyp1b1 (Q64678), Aloxe3 (D3ZKX9), Ptgis (Q62969), Tbxas1 (P49430)
- Sus scrofa (Pig): TBXAS1 (P47787)
